LncRNA SATB2-AS1 overexpression represses the development of hepatocellular carcinoma through regulating the miR-3678-3p/GRIM-19 axis
LncRNA SATB2-AS1 overexpression represses the development of hepatocellular carcinoma through regulating the miR-3678-3p/GRIM-19 axis. Jiang Huang, et al. Cancer Cell Int. 2023;23:82. PMC10148439, F10

The schematic diagram. SATB2-AS1 promoted GRIM-19 by targeting miR-3678-3p. GRIM-19 inactivates STAT3/HIF-1α pathway and induces apoptosis, cell cycle arrest, proliferation, and metastasis inhibition

Automatic matches of the figure's words to Homo sapiens gene names (unchecked): SATB2-AS1, NDUFA13, STAT3, HIF1A, SETD2, ARNT, CDKN1A, TCEAL1, NSG1, H3P16, ITK, SLC22A3
